Automatic matches of the figure's words to Homo sapiens gene names (unchecked): RAD1, PDHA1, DLD, DLAT, CS, GPD2, LPA, PC

Caption: Genes commonly upregulated with all fungal isolates are represented in between their products. Colored squares next to each gene represent the log2fold change obtained with Kallisto and DESeq2. The asterisks represent the significance of the change (* < 0.05, ** < 0.01, *** < 0.001). Numbers within each colored square represent the number of indicators of a significant phylogenetic signal (out of five indicators) between the fungal phylogeny and the transcription of a given cassava gene. Genes that were shown to play a role, or putatively play a role, in fatty acid biosynthesis are represented. For a description of each gene acronym see Data .
Paper: Genetic variation and evolutionary history of a mycorrhizal fungus regulate the currency of exchange in symbiosis with the food security crop cassava. Romain Savary, et al. ISME J. 2020 Jun;14(6):1333-1344. PMC7242447, Fig. 3
Pathway figure: Genetic variation and evolutionary history of a mycorrhizal fungus regulate the currency of exchange in symbiosis with the food security crop cassava
